NFYB (nuclear transcription factor Y, beta)
Signalling relations curated in SPIKE. Organism: Homo sapiens.

- Member of: NF-Y (complex); NFY (complex)
- Upstream: TP53 inhibits (-) the regulation of CDC25C by NF-Y by transcription regulation, acting on NFYB [Imbriano 2005, PMID 15831478]
- Upstream: TP53 inhibits (-) the regulation of CDK1 by NF-Y by physical interaction, acting on NFYB [Manni I 2000, PMID 11096075]
- Interacts with: EP300 [PMID 10075648]; ELF1 (IP) [PMID 16189514]; YBX3 (IP) [PMID 16189514]; TP53 (Y2H) [PMID 17145710]; GRB2 (Y2H) [PMID 20936779]; TBP (IP) [PMID 16713569]; DRAP1 (IP) [PMID 16189514, 16713569]; NFYC (Y2H) [PMID 12401788, 17145710]; HDAC4 [PMID 11792813]; NFYA (Y2H) [PMID 17145710]